Organism: Homo sapiens

Regulation collected from pathway and interaction resources:
AURKA (Aurora kinase A) activates [this gene product] [SPIKE, Wang, phosphoELM; PMID 11980711, 12815066, 16314516, 15630414]
Signalling regulators without a cited paper, each activates [this gene product]: CCNB2, CDK1, PLK1 [Wang]
EED (Polycomb protein EED) regulates transcription of [this gene product] [TRRUST; PMID 23788032]
EZH2 (Histone-lysine N-methyltransferase EZH2) induces transcription of [this gene product] [ExTRI, NTNU.Curated, TRRUST; PMID 23788032]
FOXP3 (Forkhead box protein P3) regulates transcription of [this gene product] [HTRIdb; PMID 20554955]
hsa-let-7b-5p targets the mRNA of [this gene product] [miRTarBase; PMID 22995917]
hsa-miR-107 targets the mRNA of [this gene product] [miRTarBase; PMID 26497556]
hsa-miR-25-3p targets the mRNA of [this gene product] [miRTarBase; PMID 25923408]
hsa-miR-96 targets the mRNA of [this gene product] [ncRDeathDB; PMID 23252827]
hsa-miR-96-3p targets the mRNA of [this gene product] [ncRDeathDB; PMID 23252827]
Binding partners, no direction known: PIN1 [HINT, Lit-BM-17; PMID 26456073]

Intercellular roles and location: intracellular

Target: CPEB1
Identifier: Q9BZB8
Protein name: Cytoplasmic polyadenylation element-binding protein 1